Cardiac morphogenesis enabled by prmt5 Drer
GO-CAM causal activity model. Organism: Danio rerio.
Gene products: prmt5

Activities:
1. activity of prmt5 [PMID 34153034]
   is causally upstream of or within vasculogenesis [PMID 34153034]